prkar2aa (ZFIN:ZDB-GENE-030131-1007)
Organism: Danio rerio
Type: Gene Ontology causal activity model

Annotated activities:
- prkar2aa has protein binding; input myripb [physical interaction: PMID 17827149]